4-phenyl-1,2,3,4-tetrahydroisoquinoline
Mus musculus, Comparative Toxicogenomics Database, MeSH C074266

4-phenyl-1,2,3,4-tetrahydroisoquinoline results in increased activity of protein:
- Taar1 (PMID 19725810)

Interactions in context:
- [4-phenyl-1,2,3,4-tetrahydroisoquinoline results in increased activity of TAAR1 protein] which results in increased abundance of Cyclic AMP (PMID 19725810)
